Relations of Homo sapiens LYPD4 in Comparative Toxicogenomics Database, through Pathway Commons
Gene-to-gene relations here were derived automatically, often by joining two papers through a shared chemical. They need not mean that one gene acts on the other.

LYPD4 is affected by CGP 52608 [PMID 28238834]; benzo[a]pyrene [PMID 27901495].
LYPD4 is in a complex with RORA.